butyloxycarbonyl-phenylalanyl-leucyl-phenylalanyl-leucyl-phenylalanine
Mus musculus, Comparative Toxicogenomics Database, MeSH C033373

Interactions in context:
- butyloxycarbonyl-phenylalanyl-leucyl-phenylalanyl-leucyl-phenylalanine inhibits the reaction [lipoxin A4 inhibits the reaction [lipopolysaccharide, E coli O55-B5 results in decreased expression of AGT protein alternative form]] (PMID 29969931)
- butyloxycarbonyl-phenylalanyl-leucyl-phenylalanyl-leucyl-phenylalanine inhibits the reaction [lipoxin A4 promotes the reaction [lipopolysaccharide, E coli O55-B5 results in increased expression of IL10 protein]] (PMID 29969931)
- butyloxycarbonyl-phenylalanyl-leucyl-phenylalanyl-leucyl-phenylalanine inhibits the reaction [lipoxin A4 inhibits the reaction [lipopolysaccharide, E coli O55-B5 results in increased expression of IL1B protein]] (PMID 29969931)
- butyloxycarbonyl-phenylalanyl-leucyl-phenylalanyl-leucyl-phenylalanine inhibits the reaction [lipoxin A4 inhibits the reaction [Lipopolysaccharides results in increased expression of IL1B mRNA]] (PMID 21831303)
- butyloxycarbonyl-phenylalanyl-leucyl-phenylalanyl-leucyl-phenylalanine inhibits the reaction [lipoxin A4 inhibits the reaction [Lipopolysaccharides results in increased secretion of IL1B protein]] (PMID 21831303)
- butyloxycarbonyl-phenylalanyl-leucyl-phenylalanyl-leucyl-phenylalanine inhibits the reaction [[lipoxin A4 co-treated with lipopolysaccharide, E coli O55-B5] results in increased expression of MAS1 mRNA] (PMID 29969931)
- butyloxycarbonyl-phenylalanyl-leucyl-phenylalanyl-leucyl-phenylalanine inhibits the reaction [lipoxin A4 inhibits the reaction [lipopolysaccharide, E coli O55-B5 results in decreased expression of MAS1 protein]] (PMID 29969931)
- butyloxycarbonyl-phenylalanyl-leucyl-phenylalanyl-leucyl-phenylalanine inhibits the reaction [lipoxin A4 inhibits the reaction [lipopolysaccharide, E coli O55-B5 results in increased activity of MPO protein]] (PMID 29969931)
- butyloxycarbonyl-phenylalanyl-leucyl-phenylalanyl-leucyl-phenylalanine inhibits the reaction [lipoxin A4 inhibits the reaction [lipopolysaccharide, E coli O55-B5 results in increased degradation of NFKBIA protein]] (PMID 29969931)
- butyloxycarbonyl-phenylalanyl-leucyl-phenylalanyl-leucyl-phenylalanine inhibits the reaction [lipoxin A4 inhibits the reaction [Lipopolysaccharides results in increased expression of NOS2 mRNA]] (PMID 21831303)
- butyloxycarbonyl-phenylalanyl-leucyl-phenylalanyl-leucyl-phenylalanine inhibits the reaction [lipoxin A4 inhibits the reaction [Lipopolysaccharides results in increased expression of NOS2 protein]] (PMID 21831303)
- butyloxycarbonyl-phenylalanyl-leucyl-phenylalanyl-leucyl-phenylalanine inhibits the reaction [lipoxin A4 inhibits the reaction [lipopolysaccharide, E coli O55-B5 results in increased phosphorylation of and affects the localization of RELA protein]] (PMID 29969931)
- butyloxycarbonyl-phenylalanyl-leucyl-phenylalanyl-leucyl-phenylalanine inhibits the reaction [Aspirin results in increased expression of SOCS2 mRNA] (PMID 16415877)
- butyloxycarbonyl-phenylalanyl-leucyl-phenylalanyl-leucyl-phenylalanine inhibits the reaction [lipoxin A4 results in increased expression of SOCS2 mRNA] (PMID 16415877)
- butyloxycarbonyl-phenylalanyl-leucyl-phenylalanyl-leucyl-phenylalanine inhibits the reaction [lipoxin A4 inhibits the reaction [lipopolysaccharide, E coli O55-B5 results in increased expression of TNF protein]] (PMID 29969931)
- butyloxycarbonyl-phenylalanyl-leucyl-phenylalanyl-leucyl-phenylalanine inhibits the reaction [lipoxin A4 inhibits the reaction [Lipopolysaccharides results in increased expression of TNF mRNA]] (PMID 21831303)
- butyloxycarbonyl-phenylalanyl-leucyl-phenylalanyl-leucyl-phenylalanine inhibits the reaction [lipoxin A4 inhibits the reaction [Lipopolysaccharides results in increased secretion of TNF protein]] (PMID 21831303)

Effects on cell and tissue processes:
- butyloxycarbonyl-phenylalanyl-leucyl-phenylalanyl-leucyl-phenylalanine inhibits the reaction [lipoxin A4 inhibits the reaction [[lipopolysaccharide, E coli O55-B5 affects reactive oxygen species metabolic process] which results in increased abundance of Reactive Oxygen Species]], in Lung (PMID 29969931)
